L-arginine biosynthesis in Chaetomium globosum (strain ATCC 6205 / CBS 148.51 / DSM 1962 / NBRC 6347 / NRRL 1970) (Soil fungus)

Class: Amino-acid biosynthesis

Sub-pathway: L-ornithine and N-acetyl-L-glutamate from L-glutamate and N(2)-acetyl-L-ornithine (cyclic)
Step 1 of 1: Arginine biosynthesis bifunctional protein ArgJ, mitochondrial, gene CHGG_02627, UniProt Q2HAX7, EC 2.3.1.35, 2.3.1.1
  N(2)-acetyl-L-ornithine + L-glutamate = N-acetyl-L-glutamate + L-ornithine [RHEA:15349]
  L-glutamate + acetyl-CoA = N-acetyl-L-glutamate + CoA + H(+) [RHEA:24292]
  Location: Mitochondrion matrix
  Function: Catalyzes two activities which are involved in the cyclic version of arginine biosynthesis: the synthesis of acetylglutamate from glutamate and acetyl-CoA, and of ornithine by transacetylation between acetylornithine and glutamate.
  Evidence for the pathway: by sequence model

Sub-pathway: N(2)-acetyl-L-ornithine from L-glutamate
Step 1 of 4: Arginine biosynthesis bifunctional protein ArgJ, mitochondrial, gene CHGG_02627, UniProt Q2HAX7, EC 2.3.1.35, 2.3.1.1
  N(2)-acetyl-L-ornithine + L-glutamate = N-acetyl-L-glutamate + L-ornithine [RHEA:15349]
  L-glutamate + acetyl-CoA = N-acetyl-L-glutamate + CoA + H(+) [RHEA:24292]
  Location: Mitochondrion matrix
  Evidence for the pathway: by sequence model

Sub-pathway: carbamoyl phosphate from bicarbonate
Step 1 of 1: Carbamoyl phosphate synthase arginine-specific small chain, gene CPA1, UniProt Q2H132, EC 6.3.5.5
  hydrogencarbonate + L-glutamine + 2 ATP + H2O = carbamoyl phosphate + L-glutamate + 2 ADP + phosphate + 2 H(+) [RHEA:18633]
  L-glutamine + H2O = L-glutamate + NH4(+) [RHEA:15889]
  Location: Cytoplasm
  Function: Small subunit of the arginine-specific carbamoyl phosphate synthase (CPSase). CPSase catalyzes the formation of carbamoyl phosphate from the ammonia moiety of glutamine, carbonate, and phosphate donated by ATP, constituting the first step of 2 biosynthetic pathways, one leading to arginine and/or urea and the other to pyrimidine nucleotides. The small subunit (glutamine amidotransferase) binds and cleaves glutamine to supply the large subunit with the substrate ammonia.
  Evidence for the pathway: by similarity
